Possible Homo sapiens genes, matched automatically to the figure's text: CXCL10, CXCR3, BDNF, NLRP3

Caption: Crosstalk among microglia and astrocytes with neurons. During chronic morphine administration, there is crosstalk between neurons and glial cells (e.g., astrocytes, microglia). Substances such as ATP and glutamate released by neurons stimulate glial cell activation: activation of microglia activates signalling pathways (e.g., p38, NF-kB, ERK, etc.) and triggers the release of pro-inflammatory substances, which in turn act on neurons and glial cells; also, when astrocytes are activated, the activation of signalling pathways (e.g., JNK, ERK, etc.) also triggers the release of pro-inflammatory mediators, which together act on glial cells and neurons. These pro-inflammatory substances further exacerbate this response, leading to more glial cell activation and inflammatory response, and ultimately morphine tolerance
Paper: Microglia in morphine tolerance: cellular and molecular mechanisms and therapeutic potential. Xiangning Zhang, et al. Front Pharmacol. 2024;15(NA). PMC11635611, F3
Pathway figure: Crosstalk among microglia and astrocytes with neurons
